Regulon: ThuR regulon
Species: Rhizobium sp. NGR234
Database: RegPrecise 3
Biological process: Trehalose utilization
Effector: Trehalose
Regulator family: LacI
Regulator locus tag: NGR_b23150
Regulog: ThuR - Rhizobiales
Regulator type: Transcription factor
Regulation mode: repressor
Size: 7 genes in 2 operons
Method: comparative genomics reconstruction; positions are relative to the first gene's start codon

Regulated operons:
Operon thuR
  Site: AATTTAAAACGATTGGGCTA at -141 (score 5.2)
  thuR (NGR_b23150): Putative trehalose utilization regulator ThuR, LacI family
Operon thuE-thuF-thuG-thuK-thuA-thuB
  Sites: TAGCCCAATCGTTTTAAATT at -252 (score 5.2); CAGCCAAACCGTTTTCGAAT at -68 (score 5.1)
  thuE (NGR_b23140): Putative trehalose ABC transporter, substrate-binding protein
  thuF (NGR_b23130): Putative trehalose ABC transporter, inner membrane protein
  thuG (NGR_b23120): Putative trehalose ABC transporter, inner membrane protein
  thuK (NGR_b23110): Putative trehalose ABC transporter, ATP-binding protein
  thuA (NGR_b23100): Trehalose utilization protein ThuA
  thuB (NGR_b23090): Trehalose utilization oxidoreductase protein ThuB
